L-asparagine biosynthesis in Yersinia pseudotuberculosis serotype O:1b (strain IP 31758)

Class: Amino-acid biosynthesis

Sub-pathway: L-asparagine from L-aspartate (ammonia route)
Step 1 of 1: Aspartate--ammonia ligase, gene asnA (YpsIP31758_0003), UniProt A7FCM9, EC 6.3.1.1
  L-aspartate + NH4(+) + ATP = L-asparagine + AMP + diphosphate + H(+) [RHEA:11372]
  Location: Cytoplasm
  Evidence for the pathway: by sequence model
